# yagK

Organism: Escherichia coli K-12 MG1655
Source: RegulonDB 14.5
Location: 292322-292948, reverse strand
Promoter sequences: the transcription start is the capital letter

Genes in order:
1. yagK (b0277): CP4-6 prophage; uncharacterized protein YagK

Transcription units:
- yagK, from promoter yagKp6 (sigma70), start -170 from yagK, sequence caggctggggctaccttcgtctcaaatttagatgttggataggtattatataatggcattGtgtactcttactacctgtat; repressed by RcdA. Weak evidence.
